# Mccc2, methylcrotonoyl-CoA carboxylase 2 (beta) (Rattus norvegicus)

Lipid-related gene in the LIPID MAPS Proteome Database (LMP013461). Gene ID 361884. UniProt Q5XIT9.

Alternate names: methylcrotonoyl-CoA carboxylase beta chain, mitochondrial; MCCase subunit beta; 3-methylcrotonyl-CoA carboxylase 2; methylcrotonoyl-Coenzyme A carboxylase 2 (beta); 3-methylcrotonyl-CoA:carbon dioxide ligase subunit beta; 3-methylcrotonyl-CoA carboxylase non-biotin-containing subunit;
Map Location: 2q12
EC Number: 6.4.1.4
Catalytic Activity: ATP + 3-methylcrotonoyl-CoA + HCO(3)(-) = ADP + phosphate + 3-methylglutaconyl-CoA.
Function: Carboxyltransferase subunit of the 3-methylcrotonyl-CoA carboxylase, an enzyme that catalyzes the conversion of 3- methylcrotonyl-CoA to 3-methylglutaconyl-CoA, a critical step for leucine and isovaleric acid catabolism
Pathway: Amino-acid degradation; L-leucine degradation; (S)-3- hydroxy-3-methylglutaryl-CoA from 3-isovaleryl-CoA: step 2/3.
Similarity: Belongs to the AccD/PCCB family
Similarity: Contains 1 carboxyltransferase domain
Subcellular Location: Mitochondrion matrix .
Subunit: Probably a dodecamer composed of six biotin-containing alpha subunits (MCCC1) and six beta (MCCC2) subunits
KEGG pathways: Leucine degradation, leucine => acetoacetate + acetyl-CoA; Metabolic pathways; Valine, leucine and isoleucine degradation
Reactome pathways: Biotin transport and metabolism; Branched-chain amino acid catabolism; Defective AMN causes hereditary megaloblastic anemia 1; Defective BTD causes biotidinase deficiency; Defective CD320 causes methylmalonic aciduria; Defective CUBN causes hereditary megaloblastic anemia 1; Defective GIF causes intrinsic factor deficiency; Defective HLCS causes multiple carboxylase deficiency; Defective LMBRD1 causes methylmalonic aciduria and homocystinuria type cblF; Defective MMAA causes methylmalonic aciduria type cblA; Defective MMAB causes methylmalonic aciduria type cblB; Defective MMACHC causes methylmalonic aciduria and homocystinuria type cblC; Defective MMADHC causes methylmalonic aciduria and homocystinuria type cblD; Defective MTR causes methylmalonic aciduria and homocystinuria type cblG; Defective MTRR causes methylmalonic aciduria and homocystinuria type cblE; Defective MUT causes methylmalonic aciduria mut type; Defective TCN2 causes hereditary megaloblastic anemia; Defects in biotin (Btn) metabolism; Defects in cobalamin (B12) metabolism; Defects in vitamin and cofactor metabolism; Disease; Metabolism; Metabolism of amino acids and derivatives; Metabolism of vitamins and cofactors; Metabolism of water-soluble vitamins and cofactors
GO function: ATP binding (IEA); methylcrotonoyl-CoA carboxylase activity (ISS)
GO process: coenzyme A metabolic process (IDA); leucine catabolic process (IEA)
GO component: mitochondrion (IEA)
Domains: Acetyl-coenzyme A carboxyltransferase, C-terminal; Acetyl-coenzyme A carboxyltransferase, N-terminal; Carboxyl transferase; ClpP/crotonase-like domain